4-(5-benzo(1,3)dioxol-5-yl-4-pyridin-2-yl-1H-imidazol-2-yl)benzamide (part 99 of 119)
Homo sapiens, Comparative Toxicogenomics Database, MeSH C459179

- [NOG protein co-treated with trichostatin A co-treated with dorsomorphin co-treated with 4-(5-benzo(1,3)dioxol-5-yl-4-pyridin-2-yl-1H-imidazol-2-yl)benzamide] results in decreased expression of PDP1 mRNA (PMID 27188386)
- [NOG protein co-treated with trichostatin A co-treated with dorsomorphin co-treated with 4-(5-benzo(1,3)dioxol-5-yl-4-pyridin-2-yl-1H-imidazol-2-yl)benzamide] results in decreased expression of PDS5A mRNA (PMID 27188386)
- [NOG protein co-treated with trichostatin A co-treated with dorsomorphin co-treated with 4-(5-benzo(1,3)dioxol-5-yl-4-pyridin-2-yl-1H-imidazol-2-yl)benzamide] results in decreased expression of PEX13 mRNA (PMID 27188386)
- [NOG protein co-treated with trichostatin A co-treated with dorsomorphin co-treated with 4-(5-benzo(1,3)dioxol-5-yl-4-pyridin-2-yl-1H-imidazol-2-yl)benzamide] results in decreased expression of PEX2 mRNA (PMID 27188386)
- [NOG protein co-treated with trichostatin A co-treated with dorsomorphin co-treated with 4-(5-benzo(1,3)dioxol-5-yl-4-pyridin-2-yl-1H-imidazol-2-yl)benzamide] results in decreased expression of PEX39 mRNA (PMID 27188386)
- [NOG protein co-treated with trichostatin A co-treated with dorsomorphin co-treated with 4-(5-benzo(1,3)dioxol-5-yl-4-pyridin-2-yl-1H-imidazol-2-yl)benzamide] results in decreased expression of PGAP1 mRNA (PMID 27188386)
- [NOG protein co-treated with trichostatin A co-treated with dorsomorphin co-treated with 4-(5-benzo(1,3)dioxol-5-yl-4-pyridin-2-yl-1H-imidazol-2-yl)benzamide] results in decreased expression of PGRMC2 mRNA (PMID 27188386)
- [NOG protein co-treated with trichostatin A co-treated with dorsomorphin co-treated with 4-(5-benzo(1,3)dioxol-5-yl-4-pyridin-2-yl-1H-imidazol-2-yl)benzamide] results in decreased expression of PHACTR2 mRNA (PMID 27188386)
- [NOG protein co-treated with trichostatin A co-treated with dorsomorphin co-treated with 4-(5-benzo(1,3)dioxol-5-yl-4-pyridin-2-yl-1H-imidazol-2-yl)benzamide] results in decreased expression of PHF13 mRNA (PMID 27188386)
- [NOG protein co-treated with trichostatin A co-treated with dorsomorphin co-treated with 4-(5-benzo(1,3)dioxol-5-yl-4-pyridin-2-yl-1H-imidazol-2-yl)benzamide] results in decreased expression of PHF20L1 mRNA (PMID 27188386)
- [NOG protein co-treated with trichostatin A co-treated with dorsomorphin co-treated with 4-(5-benzo(1,3)dioxol-5-yl-4-pyridin-2-yl-1H-imidazol-2-yl)benzamide] results in decreased expression of PHF3 mRNA (PMID 27188386)
- [NOG protein co-treated with trichostatin A co-treated with dorsomorphin co-treated with 4-(5-benzo(1,3)dioxol-5-yl-4-pyridin-2-yl-1H-imidazol-2-yl)benzamide] results in decreased expression of PHF6 mRNA (PMID 27188386)
- [NOG protein co-treated with trichostatin A co-treated with dorsomorphin co-treated with 4-(5-benzo(1,3)dioxol-5-yl-4-pyridin-2-yl-1H-imidazol-2-yl)benzamide] results in decreased expression of PHOSPHO2 mRNA (PMID 27188386)
- [NOG protein co-treated with trichostatin A co-treated with dorsomorphin co-treated with 4-(5-benzo(1,3)dioxol-5-yl-4-pyridin-2-yl-1H-imidazol-2-yl)benzamide] results in decreased expression of PHYH mRNA (PMID 27188386)
- [NOG protein co-treated with trichostatin A co-treated with dorsomorphin co-treated with 4-(5-benzo(1,3)dioxol-5-yl-4-pyridin-2-yl-1H-imidazol-2-yl)benzamide] results in decreased expression of PIAS1 mRNA (PMID 27188386)
- [NOG protein co-treated with trichostatin A co-treated with dorsomorphin co-treated with 4-(5-benzo(1,3)dioxol-5-yl-4-pyridin-2-yl-1H-imidazol-2-yl)benzamide] results in decreased expression of PIP5K1B mRNA (PMID 27188386)
- [NOG protein co-treated with trichostatin A co-treated with dorsomorphin co-treated with 4-(5-benzo(1,3)dioxol-5-yl-4-pyridin-2-yl-1H-imidazol-2-yl)benzamide] results in decreased expression of PITPNC1 mRNA (PMID 27188386)
- [NOG protein co-treated with trichostatin A co-treated with dorsomorphin co-treated with 4-(5-benzo(1,3)dioxol-5-yl-4-pyridin-2-yl-1H-imidazol-2-yl)benzamide] results in decreased expression of PITPNM3 mRNA (PMID 27188386)
- [NOG protein co-treated with trichostatin A co-treated with dorsomorphin co-treated with 4-(5-benzo(1,3)dioxol-5-yl-4-pyridin-2-yl-1H-imidazol-2-yl)benzamide] results in decreased expression of PKIA mRNA (PMID 27188386)
- [NOG protein co-treated with trichostatin A co-treated with dorsomorphin co-treated with 4-(5-benzo(1,3)dioxol-5-yl-4-pyridin-2-yl-1H-imidazol-2-yl)benzamide] results in decreased expression of PLAGL1 mRNA (PMID 27188386)
- [NOG protein co-treated with trichostatin A co-treated with dorsomorphin co-treated with 4-(5-benzo(1,3)dioxol-5-yl-4-pyridin-2-yl-1H-imidazol-2-yl)benzamide] results in decreased expression of PLAGL2 mRNA (PMID 27188386)
- [NOG protein co-treated with trichostatin A co-treated with dorsomorphin co-treated with 4-(5-benzo(1,3)dioxol-5-yl-4-pyridin-2-yl-1H-imidazol-2-yl)benzamide] results in decreased expression of PLCH1 mRNA (PMID 27188386)
- [NOG protein co-treated with trichostatin A co-treated with dorsomorphin co-treated with 4-(5-benzo(1,3)dioxol-5-yl-4-pyridin-2-yl-1H-imidazol-2-yl)benzamide] results in decreased expression of PLCXD2 mRNA (PMID 27188386)
- [NOG protein co-treated with trichostatin A co-treated with dorsomorphin co-treated with 4-(5-benzo(1,3)dioxol-5-yl-4-pyridin-2-yl-1H-imidazol-2-yl)benzamide] results in decreased expression of PLEKHA1 mRNA (PMID 27188386)
- [NOG protein co-treated with trichostatin A co-treated with dorsomorphin co-treated with 4-(5-benzo(1,3)dioxol-5-yl-4-pyridin-2-yl-1H-imidazol-2-yl)benzamide] results in decreased expression of PLEKHA3 mRNA (PMID 27188386)
- [NOG protein co-treated with trichostatin A co-treated with dorsomorphin co-treated with 4-(5-benzo(1,3)dioxol-5-yl-4-pyridin-2-yl-1H-imidazol-2-yl)benzamide] results in decreased expression of PLEKHG4B mRNA (PMID 27188386)
- [NOG protein co-treated with trichostatin A co-treated with dorsomorphin co-treated with 4-(5-benzo(1,3)dioxol-5-yl-4-pyridin-2-yl-1H-imidazol-2-yl)benzamide] results in decreased expression of PLPP5 mRNA (PMID 27188386)
- [NOG protein co-treated with trichostatin A co-treated with dorsomorphin co-treated with 4-(5-benzo(1,3)dioxol-5-yl-4-pyridin-2-yl-1H-imidazol-2-yl)benzamide] results in decreased expression of PLXDC2 mRNA (PMID 27188386)
- [NOG protein co-treated with trichostatin A co-treated with dorsomorphin co-treated with 4-(5-benzo(1,3)dioxol-5-yl-4-pyridin-2-yl-1H-imidazol-2-yl)benzamide] results in decreased expression of PLXNC1 mRNA (PMID 27188386)
- [NOG protein co-treated with trichostatin A co-treated with dorsomorphin co-treated with 4-(5-benzo(1,3)dioxol-5-yl-4-pyridin-2-yl-1H-imidazol-2-yl)benzamide] results in decreased expression of PM20D2 mRNA (PMID 27188386)
- [NOG protein co-treated with trichostatin A co-treated with dorsomorphin co-treated with 4-(5-benzo(1,3)dioxol-5-yl-4-pyridin-2-yl-1H-imidazol-2-yl)benzamide] results in decreased expression of PMEL mRNA (PMID 27188386)
- [NOG protein co-treated with trichostatin A co-treated with dorsomorphin co-treated with 4-(5-benzo(1,3)dioxol-5-yl-4-pyridin-2-yl-1H-imidazol-2-yl)benzamide] results in decreased expression of PNCK mRNA (PMID 27188386)
- [NOG protein co-treated with trichostatin A co-treated with dorsomorphin co-treated with 4-(5-benzo(1,3)dioxol-5-yl-4-pyridin-2-yl-1H-imidazol-2-yl)benzamide] results in decreased expression of PNMA2 mRNA (PMID 27188386)
- [NOG protein co-treated with trichostatin A co-treated with dorsomorphin co-treated with 4-(5-benzo(1,3)dioxol-5-yl-4-pyridin-2-yl-1H-imidazol-2-yl)benzamide] results in decreased expression of PNMA8A mRNA (PMID 27188386)
- [NOG protein co-treated with trichostatin A co-treated with dorsomorphin co-treated with 4-(5-benzo(1,3)dioxol-5-yl-4-pyridin-2-yl-1H-imidazol-2-yl)benzamide] results in decreased expression of POPDC3 mRNA (PMID 27188386)
- [NOG protein co-treated with trichostatin A co-treated with dorsomorphin co-treated with 4-(5-benzo(1,3)dioxol-5-yl-4-pyridin-2-yl-1H-imidazol-2-yl)benzamide] results in decreased expression of POU3F1 mRNA (PMID 27188386)
- [NOG protein co-treated with trichostatin A co-treated with dorsomorphin co-treated with 4-(5-benzo(1,3)dioxol-5-yl-4-pyridin-2-yl-1H-imidazol-2-yl)benzamide] results in decreased expression of POU3F2 mRNA (PMID 27188386)
- [NOG protein co-treated with trichostatin A co-treated with dorsomorphin co-treated with 4-(5-benzo(1,3)dioxol-5-yl-4-pyridin-2-yl-1H-imidazol-2-yl)benzamide] results in decreased expression of PPM1A mRNA (PMID 27188386)
- [NOG protein co-treated with trichostatin A co-treated with dorsomorphin co-treated with 4-(5-benzo(1,3)dioxol-5-yl-4-pyridin-2-yl-1H-imidazol-2-yl)benzamide] results in decreased expression of PPP1R9A mRNA (PMID 27188386)
- [NOG protein co-treated with trichostatin A co-treated with dorsomorphin co-treated with 4-(5-benzo(1,3)dioxol-5-yl-4-pyridin-2-yl-1H-imidazol-2-yl)benzamide] results in decreased expression of PPP2R2B mRNA (PMID 27188386)
- [NOG protein co-treated with trichostatin A co-treated with dorsomorphin co-treated with 4-(5-benzo(1,3)dioxol-5-yl-4-pyridin-2-yl-1H-imidazol-2-yl)benzamide] results in decreased expression of PPP4R3B mRNA (PMID 27188386)
- [NOG protein co-treated with trichostatin A co-treated with dorsomorphin co-treated with 4-(5-benzo(1,3)dioxol-5-yl-4-pyridin-2-yl-1H-imidazol-2-yl)benzamide] results in decreased expression of PPP4R4 mRNA (PMID 27188386)
- [NOG protein co-treated with trichostatin A co-treated with dorsomorphin co-treated with 4-(5-benzo(1,3)dioxol-5-yl-4-pyridin-2-yl-1H-imidazol-2-yl)benzamide] results in decreased expression of PRDM16 mRNA (PMID 27188386)
- [NOG protein co-treated with trichostatin A co-treated with dorsomorphin co-treated with 4-(5-benzo(1,3)dioxol-5-yl-4-pyridin-2-yl-1H-imidazol-2-yl)benzamide] results in decreased expression of PRDM2 mRNA (PMID 27188386)
- [NOG protein co-treated with trichostatin A co-treated with dorsomorphin co-treated with 4-(5-benzo(1,3)dioxol-5-yl-4-pyridin-2-yl-1H-imidazol-2-yl)benzamide] results in decreased expression of PRICKLE1 mRNA (PMID 27188386)
- [NOG protein co-treated with trichostatin A co-treated with dorsomorphin co-treated with 4-(5-benzo(1,3)dioxol-5-yl-4-pyridin-2-yl-1H-imidazol-2-yl)benzamide] results in decreased expression of PRKACB mRNA (PMID 27188386)
- [NOG protein co-treated with trichostatin A co-treated with dorsomorphin co-treated with 4-(5-benzo(1,3)dioxol-5-yl-4-pyridin-2-yl-1H-imidazol-2-yl)benzamide] results in decreased expression of PROK2 mRNA (PMID 27188386)
- [NOG protein co-treated with trichostatin A co-treated with dorsomorphin co-treated with 4-(5-benzo(1,3)dioxol-5-yl-4-pyridin-2-yl-1H-imidazol-2-yl)benzamide] results in decreased expression of PRORSD1P mRNA (PMID 27188386)
- [NOG protein co-treated with trichostatin A co-treated with dorsomorphin co-treated with 4-(5-benzo(1,3)dioxol-5-yl-4-pyridin-2-yl-1H-imidazol-2-yl)benzamide] results in decreased expression of PRR14L mRNA (PMID 27188386)
- [NOG protein co-treated with trichostatin A co-treated with dorsomorphin co-treated with 4-(5-benzo(1,3)dioxol-5-yl-4-pyridin-2-yl-1H-imidazol-2-yl)benzamide] results in decreased expression of PRRC2C mRNA (PMID 27188386)
- [NOG protein co-treated with trichostatin A co-treated with dorsomorphin co-treated with 4-(5-benzo(1,3)dioxol-5-yl-4-pyridin-2-yl-1H-imidazol-2-yl)benzamide] results in decreased expression of PRRT2 mRNA (PMID 27188386)
- [NOG protein co-treated with trichostatin A co-treated with dorsomorphin co-treated with 4-(5-benzo(1,3)dioxol-5-yl-4-pyridin-2-yl-1H-imidazol-2-yl)benzamide] results in decreased expression of PRSS23 mRNA (PMID 27188386)
- [NOG protein co-treated with trichostatin A co-treated with dorsomorphin co-treated with 4-(5-benzo(1,3)dioxol-5-yl-4-pyridin-2-yl-1H-imidazol-2-yl)benzamide] results in decreased expression of PRUNE2 mRNA (PMID 27188386)
- [NOG protein co-treated with trichostatin A co-treated with dorsomorphin co-treated with 4-(5-benzo(1,3)dioxol-5-yl-4-pyridin-2-yl-1H-imidazol-2-yl)benzamide] results in decreased expression of PRXL2A mRNA (PMID 27188386)
- [NOG protein co-treated with trichostatin A co-treated with dorsomorphin co-treated with 4-(5-benzo(1,3)dioxol-5-yl-4-pyridin-2-yl-1H-imidazol-2-yl)benzamide] results in decreased expression of PSTK mRNA (PMID 27188386)
- [NOG protein co-treated with trichostatin A co-treated with dorsomorphin co-treated with 4-(5-benzo(1,3)dioxol-5-yl-4-pyridin-2-yl-1H-imidazol-2-yl)benzamide] results in decreased expression of PTAR1 mRNA (PMID 27188386)
- [NOG protein co-treated with trichostatin A co-treated with dorsomorphin co-treated with 4-(5-benzo(1,3)dioxol-5-yl-4-pyridin-2-yl-1H-imidazol-2-yl)benzamide] results in decreased expression of PTCH1 mRNA (PMID 27188386)
- [NOG protein co-treated with trichostatin A co-treated with dorsomorphin co-treated with 4-(5-benzo(1,3)dioxol-5-yl-4-pyridin-2-yl-1H-imidazol-2-yl)benzamide] results in decreased expression of PTGR2 mRNA (PMID 27188386)
- [NOG protein co-treated with trichostatin A co-treated with dorsomorphin co-treated with 4-(5-benzo(1,3)dioxol-5-yl-4-pyridin-2-yl-1H-imidazol-2-yl)benzamide] results in decreased expression of PTGR3 mRNA (PMID 27188386)
- [NOG protein co-treated with trichostatin A co-treated with dorsomorphin co-treated with 4-(5-benzo(1,3)dioxol-5-yl-4-pyridin-2-yl-1H-imidazol-2-yl)benzamide] results in decreased expression of PTPN12 mRNA (PMID 27188386)
- [NOG protein co-treated with trichostatin A co-treated with dorsomorphin co-treated with 4-(5-benzo(1,3)dioxol-5-yl-4-pyridin-2-yl-1H-imidazol-2-yl)benzamide] results in decreased expression of PTPN13 mRNA (PMID 27188386)
- [NOG protein co-treated with trichostatin A co-treated with dorsomorphin co-treated with 4-(5-benzo(1,3)dioxol-5-yl-4-pyridin-2-yl-1H-imidazol-2-yl)benzamide] results in decreased expression of PTPN5 mRNA (PMID 27188386)
- [NOG protein co-treated with trichostatin A co-treated with dorsomorphin co-treated with 4-(5-benzo(1,3)dioxol-5-yl-4-pyridin-2-yl-1H-imidazol-2-yl)benzamide] results in decreased expression of PTPRD mRNA (PMID 27188386)
- [NOG protein co-treated with trichostatin A co-treated with dorsomorphin co-treated with 4-(5-benzo(1,3)dioxol-5-yl-4-pyridin-2-yl-1H-imidazol-2-yl)benzamide] results in decreased expression of PTPRN2 mRNA (PMID 27188386)
- [NOG protein co-treated with trichostatin A co-treated with dorsomorphin co-treated with 4-(5-benzo(1,3)dioxol-5-yl-4-pyridin-2-yl-1H-imidazol-2-yl)benzamide] results in decreased expression of PTPRS mRNA (PMID 27188386)
- [NOG protein co-treated with trichostatin A co-treated with dorsomorphin co-treated with 4-(5-benzo(1,3)dioxol-5-yl-4-pyridin-2-yl-1H-imidazol-2-yl)benzamide] results in decreased expression of PTX3 mRNA (PMID 27188386)
- [NOG protein co-treated with trichostatin A co-treated with dorsomorphin co-treated with 4-(5-benzo(1,3)dioxol-5-yl-4-pyridin-2-yl-1H-imidazol-2-yl)benzamide] results in decreased expression of PURG mRNA (PMID 27188386)
- [NOG protein co-treated with trichostatin A co-treated with dorsomorphin co-treated with 4-(5-benzo(1,3)dioxol-5-yl-4-pyridin-2-yl-1H-imidazol-2-yl)benzamide] results in decreased expression of PURPL mRNA (PMID 27188386)
- [NOG protein co-treated with trichostatin A co-treated with dorsomorphin co-treated with 4-(5-benzo(1,3)dioxol-5-yl-4-pyridin-2-yl-1H-imidazol-2-yl)benzamide] results in decreased expression of PWWP2A mRNA (PMID 27188386)
- [NOG protein co-treated with trichostatin A co-treated with dorsomorphin co-treated with 4-(5-benzo(1,3)dioxol-5-yl-4-pyridin-2-yl-1H-imidazol-2-yl)benzamide] results in decreased expression of PWWP3A mRNA (PMID 27188386)
- [NOG protein co-treated with trichostatin A co-treated with dorsomorphin co-treated with 4-(5-benzo(1,3)dioxol-5-yl-4-pyridin-2-yl-1H-imidazol-2-yl)benzamide] results in decreased expression of PXK mRNA (PMID 27188386)
- [NOG protein co-treated with trichostatin A co-treated with dorsomorphin co-treated with 4-(5-benzo(1,3)dioxol-5-yl-4-pyridin-2-yl-1H-imidazol-2-yl)benzamide] results in decreased expression of PXYLP1 mRNA (PMID 27188386)
- [NOG protein co-treated with trichostatin A co-treated with dorsomorphin co-treated with 4-(5-benzo(1,3)dioxol-5-yl-4-pyridin-2-yl-1H-imidazol-2-yl)benzamide] results in decreased expression of RAB33B mRNA (PMID 27188386)
- [NOG protein co-treated with trichostatin A co-treated with dorsomorphin co-treated with 4-(5-benzo(1,3)dioxol-5-yl-4-pyridin-2-yl-1H-imidazol-2-yl)benzamide] results in decreased expression of RAB39B mRNA (PMID 27188386)
- [NOG protein co-treated with trichostatin A co-treated with dorsomorphin co-treated with 4-(5-benzo(1,3)dioxol-5-yl-4-pyridin-2-yl-1H-imidazol-2-yl)benzamide] results in decreased expression of RAB3B mRNA (PMID 27188386)
- [NOG protein co-treated with trichostatin A co-treated with dorsomorphin co-treated with 4-(5-benzo(1,3)dioxol-5-yl-4-pyridin-2-yl-1H-imidazol-2-yl)benzamide] results in decreased expression of RABEP1 mRNA (PMID 27188386)
- [NOG protein co-treated with trichostatin A co-treated with dorsomorphin co-treated with 4-(5-benzo(1,3)dioxol-5-yl-4-pyridin-2-yl-1H-imidazol-2-yl)benzamide] results in decreased expression of RAD21 mRNA (PMID 27188386)
- [NOG protein co-treated with trichostatin A co-treated with dorsomorphin co-treated with 4-(5-benzo(1,3)dioxol-5-yl-4-pyridin-2-yl-1H-imidazol-2-yl)benzamide] results in decreased expression of RAD54B mRNA (PMID 27188386)
- [NOG protein co-treated with trichostatin A co-treated with dorsomorphin co-treated with 4-(5-benzo(1,3)dioxol-5-yl-4-pyridin-2-yl-1H-imidazol-2-yl)benzamide] results in decreased expression of RALB mRNA (PMID 27188386)
- [NOG protein co-treated with trichostatin A co-treated with dorsomorphin co-treated with 4-(5-benzo(1,3)dioxol-5-yl-4-pyridin-2-yl-1H-imidazol-2-yl)benzamide] results in decreased expression of RALGPS1 mRNA (PMID 27188386)
- [NOG protein co-treated with trichostatin A co-treated with dorsomorphin co-treated with 4-(5-benzo(1,3)dioxol-5-yl-4-pyridin-2-yl-1H-imidazol-2-yl)benzamide] results in decreased expression of RASA2 mRNA (PMID 27188386)
- [NOG protein co-treated with trichostatin A co-treated with dorsomorphin co-treated with 4-(5-benzo(1,3)dioxol-5-yl-4-pyridin-2-yl-1H-imidazol-2-yl)benzamide] results in decreased expression of RASD1 mRNA (PMID 27188386)
- [NOG protein co-treated with trichostatin A co-treated with dorsomorphin co-treated with 4-(5-benzo(1,3)dioxol-5-yl-4-pyridin-2-yl-1H-imidazol-2-yl)benzamide] results in decreased expression of RASSF10 mRNA (PMID 27188386)
- [NOG protein co-treated with trichostatin A co-treated with dorsomorphin co-treated with 4-(5-benzo(1,3)dioxol-5-yl-4-pyridin-2-yl-1H-imidazol-2-yl)benzamide] results in decreased expression of RASSF2 mRNA (PMID 27188386)
- [NOG protein co-treated with trichostatin A co-treated with dorsomorphin co-treated with 4-(5-benzo(1,3)dioxol-5-yl-4-pyridin-2-yl-1H-imidazol-2-yl)benzamide] results in decreased expression of RASSF4 mRNA (PMID 27188386)
- [NOG protein co-treated with trichostatin A co-treated with dorsomorphin co-treated with 4-(5-benzo(1,3)dioxol-5-yl-4-pyridin-2-yl-1H-imidazol-2-yl)benzamide] results in decreased expression of RAVER2 mRNA (PMID 27188386)
- [NOG protein co-treated with trichostatin A co-treated with dorsomorphin co-treated with 4-(5-benzo(1,3)dioxol-5-yl-4-pyridin-2-yl-1H-imidazol-2-yl)benzamide] results in decreased expression of RAX mRNA (PMID 27188386)
- [NOG protein co-treated with trichostatin A co-treated with dorsomorphin co-treated with 4-(5-benzo(1,3)dioxol-5-yl-4-pyridin-2-yl-1H-imidazol-2-yl)benzamide] results in decreased expression of RBAK mRNA (PMID 27188386)
- [NOG protein co-treated with trichostatin A co-treated with dorsomorphin co-treated with 4-(5-benzo(1,3)dioxol-5-yl-4-pyridin-2-yl-1H-imidazol-2-yl)benzamide] results in decreased expression of RBBP6 mRNA (PMID 27188386)
- [NOG protein co-treated with trichostatin A co-treated with dorsomorphin co-treated with 4-(5-benzo(1,3)dioxol-5-yl-4-pyridin-2-yl-1H-imidazol-2-yl)benzamide] results in decreased expression of RBM12B mRNA (PMID 27188386)
- [NOG protein co-treated with trichostatin A co-treated with dorsomorphin co-treated with 4-(5-benzo(1,3)dioxol-5-yl-4-pyridin-2-yl-1H-imidazol-2-yl)benzamide] results in decreased expression of RBM24 mRNA (PMID 27188386)
- [NOG protein co-treated with trichostatin A co-treated with dorsomorphin co-treated with 4-(5-benzo(1,3)dioxol-5-yl-4-pyridin-2-yl-1H-imidazol-2-yl)benzamide] results in decreased expression of RBM25 mRNA (PMID 27188386)
- [NOG protein co-treated with trichostatin A co-treated with dorsomorphin co-treated with 4-(5-benzo(1,3)dioxol-5-yl-4-pyridin-2-yl-1H-imidazol-2-yl)benzamide] results in decreased expression of RBM26 mRNA (PMID 27188386)
- [NOG protein co-treated with trichostatin A co-treated with dorsomorphin co-treated with 4-(5-benzo(1,3)dioxol-5-yl-4-pyridin-2-yl-1H-imidazol-2-yl)benzamide] results in decreased expression of RBM34 mRNA (PMID 27188386)
- [NOG protein co-treated with trichostatin A co-treated with dorsomorphin co-treated with 4-(5-benzo(1,3)dioxol-5-yl-4-pyridin-2-yl-1H-imidazol-2-yl)benzamide] results in decreased expression of RBM8A mRNA (PMID 27188386)
- [NOG protein co-treated with trichostatin A co-treated with dorsomorphin co-treated with 4-(5-benzo(1,3)dioxol-5-yl-4-pyridin-2-yl-1H-imidazol-2-yl)benzamide] results in decreased expression of RCAN2 mRNA (PMID 27188386)
- [NOG protein co-treated with trichostatin A co-treated with dorsomorphin co-treated with 4-(5-benzo(1,3)dioxol-5-yl-4-pyridin-2-yl-1H-imidazol-2-yl)benzamide] results in decreased expression of RCN2 mRNA (PMID 27188386)
- [NOG protein co-treated with trichostatin A co-treated with dorsomorphin co-treated with 4-(5-benzo(1,3)dioxol-5-yl-4-pyridin-2-yl-1H-imidazol-2-yl)benzamide] results in decreased expression of RFFL mRNA (PMID 27188386)
- [NOG protein co-treated with trichostatin A co-treated with dorsomorphin co-treated with 4-(5-benzo(1,3)dioxol-5-yl-4-pyridin-2-yl-1H-imidazol-2-yl)benzamide] results in decreased expression of RFK mRNA (PMID 27188386)
- [NOG protein co-treated with trichostatin A co-treated with dorsomorphin co-treated with 4-(5-benzo(1,3)dioxol-5-yl-4-pyridin-2-yl-1H-imidazol-2-yl)benzamide] results in decreased expression of RFX3 mRNA (PMID 27188386)
- [NOG protein co-treated with trichostatin A co-treated with dorsomorphin co-treated with 4-(5-benzo(1,3)dioxol-5-yl-4-pyridin-2-yl-1H-imidazol-2-yl)benzamide] results in decreased expression of RFX7 mRNA (PMID 27188386)
- [NOG protein co-treated with trichostatin A co-treated with dorsomorphin co-treated with 4-(5-benzo(1,3)dioxol-5-yl-4-pyridin-2-yl-1H-imidazol-2-yl)benzamide] results in decreased expression of RFXAP mRNA (PMID 27188386)
- [NOG protein co-treated with trichostatin A co-treated with dorsomorphin co-treated with 4-(5-benzo(1,3)dioxol-5-yl-4-pyridin-2-yl-1H-imidazol-2-yl)benzamide] results in decreased expression of RGMA mRNA (PMID 27188386)
- [NOG protein co-treated with trichostatin A co-treated with dorsomorphin co-treated with 4-(5-benzo(1,3)dioxol-5-yl-4-pyridin-2-yl-1H-imidazol-2-yl)benzamide] results in decreased expression of RHNO1 mRNA (PMID 27188386)
- [NOG protein co-treated with trichostatin A co-treated with dorsomorphin co-treated with 4-(5-benzo(1,3)dioxol-5-yl-4-pyridin-2-yl-1H-imidazol-2-yl)benzamide] results in decreased expression of RHOU mRNA (PMID 27188386)
- [NOG protein co-treated with trichostatin A co-treated with dorsomorphin co-treated with 4-(5-benzo(1,3)dioxol-5-yl-4-pyridin-2-yl-1H-imidazol-2-yl)benzamide] results in decreased expression of RIMKLB mRNA (PMID 27188386)
- [NOG protein co-treated with trichostatin A co-treated with dorsomorphin co-treated with 4-(5-benzo(1,3)dioxol-5-yl-4-pyridin-2-yl-1H-imidazol-2-yl)benzamide] results in decreased expression of RIT1 mRNA (PMID 27188386)
- [NOG protein co-treated with trichostatin A co-treated with dorsomorphin co-treated with 4-(5-benzo(1,3)dioxol-5-yl-4-pyridin-2-yl-1H-imidazol-2-yl)benzamide] results in decreased expression of RLN2 mRNA (PMID 27188386)
- [NOG protein co-treated with trichostatin A co-treated with dorsomorphin co-treated with 4-(5-benzo(1,3)dioxol-5-yl-4-pyridin-2-yl-1H-imidazol-2-yl)benzamide] results in decreased expression of RMST mRNA (PMID 27188386)
- [NOG protein co-treated with trichostatin A co-treated with dorsomorphin co-treated with 4-(5-benzo(1,3)dioxol-5-yl-4-pyridin-2-yl-1H-imidazol-2-yl)benzamide] results in decreased expression of RND1 mRNA (PMID 27188386)
- [NOG protein co-treated with trichostatin A co-treated with dorsomorphin co-treated with 4-(5-benzo(1,3)dioxol-5-yl-4-pyridin-2-yl-1H-imidazol-2-yl)benzamide] results in decreased expression of RND2 mRNA (PMID 27188386)
- [NOG protein co-treated with trichostatin A co-treated with dorsomorphin co-treated with 4-(5-benzo(1,3)dioxol-5-yl-4-pyridin-2-yl-1H-imidazol-2-yl)benzamide] results in decreased expression of RNF130 mRNA (PMID 27188386)
- [NOG protein co-treated with trichostatin A co-treated with dorsomorphin co-treated with 4-(5-benzo(1,3)dioxol-5-yl-4-pyridin-2-yl-1H-imidazol-2-yl)benzamide] results in decreased expression of RNF175 mRNA (PMID 27188386)
- [NOG protein co-treated with trichostatin A co-treated with dorsomorphin co-treated with 4-(5-benzo(1,3)dioxol-5-yl-4-pyridin-2-yl-1H-imidazol-2-yl)benzamide] results in decreased expression of RNF182 mRNA (PMID 27188386)
- [NOG protein co-treated with trichostatin A co-treated with dorsomorphin co-treated with 4-(5-benzo(1,3)dioxol-5-yl-4-pyridin-2-yl-1H-imidazol-2-yl)benzamide] results in decreased expression of RNFT2 mRNA (PMID 27188386)
- [NOG protein co-treated with trichostatin A co-treated with dorsomorphin co-treated with 4-(5-benzo(1,3)dioxol-5-yl-4-pyridin-2-yl-1H-imidazol-2-yl)benzamide] results in decreased expression of RNPC3 mRNA (PMID 27188386)
- [NOG protein co-treated with trichostatin A co-treated with dorsomorphin co-treated with 4-(5-benzo(1,3)dioxol-5-yl-4-pyridin-2-yl-1H-imidazol-2-yl)benzamide] results in decreased expression of RPAP3 mRNA (PMID 27188386)
- [NOG protein co-treated with trichostatin A co-treated with dorsomorphin co-treated with 4-(5-benzo(1,3)dioxol-5-yl-4-pyridin-2-yl-1H-imidazol-2-yl)benzamide] results in decreased expression of RPL31 mRNA (PMID 27188386)
- [NOG protein co-treated with trichostatin A co-treated with dorsomorphin co-treated with 4-(5-benzo(1,3)dioxol-5-yl-4-pyridin-2-yl-1H-imidazol-2-yl)benzamide] results in decreased expression of RPRD2 mRNA (PMID 27188386)
- [NOG protein co-treated with trichostatin A co-treated with dorsomorphin co-treated with 4-(5-benzo(1,3)dioxol-5-yl-4-pyridin-2-yl-1H-imidazol-2-yl)benzamide] results in decreased expression of RPS23 mRNA (PMID 27188386)
- [NOG protein co-treated with trichostatin A co-treated with dorsomorphin co-treated with 4-(5-benzo(1,3)dioxol-5-yl-4-pyridin-2-yl-1H-imidazol-2-yl)benzamide] results in decreased expression of RPS6KA6 mRNA (PMID 27188386)
- [NOG protein co-treated with trichostatin A co-treated with dorsomorphin co-treated with 4-(5-benzo(1,3)dioxol-5-yl-4-pyridin-2-yl-1H-imidazol-2-yl)benzamide] results in decreased expression of RRAGD mRNA (PMID 27188386)
- [NOG protein co-treated with trichostatin A co-treated with dorsomorphin co-treated with 4-(5-benzo(1,3)dioxol-5-yl-4-pyridin-2-yl-1H-imidazol-2-yl)benzamide] results in decreased expression of RSF1 mRNA (PMID 27188386)
- [NOG protein co-treated with trichostatin A co-treated with dorsomorphin co-treated with 4-(5-benzo(1,3)dioxol-5-yl-4-pyridin-2-yl-1H-imidazol-2-yl)benzamide] results in decreased expression of RSPO2 mRNA (PMID 27188386)
- [NOG protein co-treated with trichostatin A co-treated with dorsomorphin co-treated with 4-(5-benzo(1,3)dioxol-5-yl-4-pyridin-2-yl-1H-imidazol-2-yl)benzamide] results in decreased expression of RTKN2 mRNA (PMID 27188386)
- [NOG protein co-treated with trichostatin A co-treated with dorsomorphin co-treated with 4-(5-benzo(1,3)dioxol-5-yl-4-pyridin-2-yl-1H-imidazol-2-yl)benzamide] results in decreased expression of RTN1 mRNA (PMID 27188386)
- [NOG protein co-treated with trichostatin A co-treated with dorsomorphin co-treated with 4-(5-benzo(1,3)dioxol-5-yl-4-pyridin-2-yl-1H-imidazol-2-yl)benzamide] results in decreased expression of RTN3 mRNA (PMID 27188386)
- [NOG protein co-treated with trichostatin A co-treated with dorsomorphin co-treated with 4-(5-benzo(1,3)dioxol-5-yl-4-pyridin-2-yl-1H-imidazol-2-yl)benzamide] results in decreased expression of RUFY3 mRNA (PMID 27188386)
- [NOG protein co-treated with trichostatin A co-treated with dorsomorphin co-treated with 4-(5-benzo(1,3)dioxol-5-yl-4-pyridin-2-yl-1H-imidazol-2-yl)benzamide] results in decreased expression of RWDD2A mRNA (PMID 27188386)
- [NOG protein co-treated with trichostatin A co-treated with dorsomorphin co-treated with 4-(5-benzo(1,3)dioxol-5-yl-4-pyridin-2-yl-1H-imidazol-2-yl)benzamide] results in decreased expression of RYR3 mRNA (PMID 27188386)
- [NOG protein co-treated with trichostatin A co-treated with dorsomorphin co-treated with 4-(5-benzo(1,3)dioxol-5-yl-4-pyridin-2-yl-1H-imidazol-2-yl)benzamide] results in decreased expression of S1PR3 mRNA (PMID 27188386)
- [NOG protein co-treated with trichostatin A co-treated with dorsomorphin co-treated with 4-(5-benzo(1,3)dioxol-5-yl-4-pyridin-2-yl-1H-imidazol-2-yl)benzamide] results in decreased expression of SALL1 mRNA (PMID 27188386)
- [NOG protein co-treated with trichostatin A co-treated with dorsomorphin co-treated with 4-(5-benzo(1,3)dioxol-5-yl-4-pyridin-2-yl-1H-imidazol-2-yl)benzamide] results in decreased expression of SALL2 mRNA (PMID 27188386)
- [NOG protein co-treated with trichostatin A co-treated with dorsomorphin co-treated with 4-(5-benzo(1,3)dioxol-5-yl-4-pyridin-2-yl-1H-imidazol-2-yl)benzamide] results in decreased expression of SALL3 mRNA (PMID 27188386)
